MAP4K2 (Homo sapiens): relations recorded in Comparative Toxicogenomics Database

MAP4K2 is affected by 5-aza-2'-deoxycytidine [PMID 23300844]; Copper [PMID 30911355]; FR900359 [PMID 37730182]; N(alpha)-methyl-L-tryptophan [PMID 31054353]; N-methyl-4-phenylpyridinium [PMID 24810058, 25234470]; Resveratrol [PMID 23557933]; aflatoxin B1 [PMID 30157460]; all-trans-retinoic acid [PMID 20530235, 33167477]; benzo[a]pyrene [PMID 32234424]; benzo[e]pyrene [PMID 30157460]; bisphenol A [PMID 31601247]; cadmium atom [PMID 35301059, 37325564]; caffeine [PMID 35688186]; carmustine [PMID 15980968]; chelator [PMID 30911355]; cisplatin [PMID 23300844, 27392435]; crocidolite asbestos [PMID 29523930]; cypermethrin [PMID 36063984]; doxorubicin [PMID 29803840]; fulvestrant [PMID 31601247]; ivermectin [PMID 32959892]; methapyrilene [PMID 30157460]; nickel atom [PMID 14575637]; ozone [PMID 35430440]; rotenone [PMID 29955902].
MAP4K2 is affected by sodium arsenite [PMID 29319823]; sunitinib [PMID 31533062]; trichostatin A [PMID 14575637]; tunicamycin [PMID 22378314, 29453283]; valproic acid [PMID 23179753, 29154799].